Text mining of the figure suggests these Homo sapiens genes: TRAF2, PDK1, IRS1, G6PD, MTOR

Caption: Illustration of Insulin Signaling and Resistance Pathways. This figure depicts the mechanism of insulin signaling, beginning with insulin binding to its receptor, leading to a cascade involving insulin receptor substrates (IRS), PI3K, and subsequent activation of various kinases. It also highlights the role of NOX in producing ROS that contribute to insulin resistance, particularly in the context of obesity-induced chronic inflammation. The figure further illustrates how NOX-derived ROS and lipid metabolites like diacylglycerol (DAG) and ceramide disrupt insulin signaling by altering IRS phosphorylation and Akt activity. Additionally, it shows the influence of pro-inflammatory cytokines and free fatty acids (FFAs) on insulin resistance in various tissues, emphasizing the complex interplay between metabolic processes and signaling pathways in insulin resistance. P represents a phosphate group. Cartoon in Figure 4 was created with BioRender.com
Paper: NADPH Dynamics: Linking Insulin Resistance and β-Cells Ferroptosis in Diabetes Mellitus. Dong-Oh Moon, et al. Int J Mol Sci. 2024 Jan;25(1). PMC10779351, F4
Pathway figure: Illustration of Insulin Signaling and Resistance Pathways
